Organism: Homo sapiens

Regulation collected from pathway and interaction resources:
- CSNK2A1 (Casein kinase II subunit alpha) activates [this gene product] [HPRD, PhosphoSite, SIGNOR, iPTMnet; PMID 12972610]
- Signalling regulators without a cited paper, each activates [this gene product]: ATOH1 [Wang]
- ASCL1 (Achaete-scute homolog 1) induces transcription of [this gene product] [Pavlidis2021; PMID 19191219]
- ATOH1 (Transcription factor ATOH1) induces transcription of [this gene product] [ExTRI, GEREDB, GOA, HOCOMOCO, NTNU.Curated, SIGNOR, TRRUST, DoRothEA confidence A; PMID 17826772]
- NR0B2 (Nuclear receptor subfamily 0 group B member 2) represses transcription of [this gene product] [ExTRI, NTNU.Curated; PMID 24038081]
- POU5F1 (POU domain, class 5, transcription factor 1) induces transcription of [this gene product] [ExTRI, NTNU.Curated; PMID 17611704]
- RARA (Retinoic acid receptor alpha) induces transcription of [this gene product] [ExTRI, NTNU.Curated; PMID 24038081]
- SOX2 (Transcription factor SOX-2) induces transcription of [this gene product] [ExTRI, NTNU.Curated; PMID 17611704]
- Phosphorylation at Ser183 by CSNK2A1 [HPRD, KEA, PhosphoSite, SIGNOR; PMID 12972610]
- Binding partners, no direction known: GTF2F2 [Cui2007, Wang]; TLE1 [HINT, HPRD, Lit-BM-17; PMID 11551980, 33961781]

Intercellular roles and location: intracellular
NetPath pathways: Notch

Target: HES6
Identifier: Q96HZ4
Protein name: Transcription cofactor HES-6